SL degradation: sialic acid salvage via SLC17A5/CMAS/SLC35A1 (Human)
Organism: Homo sapiens
Type: Gene Ontology causal activity model
Gene products: CMAS, SLC17A5, SLC35A1

Activities in causal order:
1. sialic acid:proton symporter activity, enabled by SLC17A5 [experimental: PMID 36662855]
   N-acylneuraminate (located in lysosomal lumen) + hydron => N-acylneuraminate (located in cytosol) + hydron [PMID 10581036, PMID 36662855]
   occurs in: lysosomal membrane [PMID 3961501]
   part of: sialic acid transport [PMID 36662855]
   provides input for step 2 (CMAS N-acylneuraminate cytidylyltransferase activity) [experimental: PMID 36662855]

2. N-acylneuraminate cytidylyltransferase activity, enabled by CMAS [direct assay: PMID 11602804]
   CTP(4-) + N-acylneuraminate (located in nucleoplasm) => CMP-N-acyl-beta-neuraminate(2-) (located in nucleoplasm) + diphosphate(3-) [PMID 11602804]
   occurs in: nucleus [PMID 11602804]
   part of: CMP-N-acetylneuraminate biosynthetic process [PMID 36662855]
   provides input for step 3 (SLC35A1 CMP-N-acetylneuraminate transmembrane transporter activity) [direct assay: PMID 11602804]

3. CMP-N-acetylneuraminate transmembrane transporter activity, enabled by SLC35A1 [direct assay: PMID 12682060]
   CMP-N-acyl-beta-neuraminate(2-) (located in cytosol) + cytidine 5'-monophosphate(2-) (located in Golgi lumen) => CMP-N-acyl-beta-neuraminate(2-) (located in Golgi lumen) + cytidine 5'-monophosphate(2-) (located in cytosol) [PMID 12682060]
   occurs in: Golgi trans cisterna membrane [PMID 16923816]
   part of: CMP-N-acetylneuraminate biosynthetic process [PMID 12682060]